BioModels BIOMD0000000067: Fung2005_Metabolic_Oscillator

Organism: Escherichia coli K-12
Publication: PMID 15875027
Annotated as: GO:0045990

A Synthetic Gene-Metabolic Oscillator
Reference:
Fung et al; Nature (2005) 435:118-122
Name of kinetic law Reaction
Glycolytic flux, V_gly: nil -> AcCoA;
Flux to TCA cycle/ETOH, V_TCA: AcCoA -> TCA/EtOH;
HOAc ex/import,reversible, V_out: HOAc -> HOAc_E
V_Pta: AcCoA + Pi -> AcP + CoA
reversible, V_Ack: AcP + ADP -> OAc + ATP
V_Acs: OAC + ATP -> AcCoA +PPi
Acetic acid-base equillibrium, reversible, V_Ace: OAC + H -> HOAc
Expression of LacI, R_LacI: nil -> LacI
Expression of Acs, R_Acs: nil -> Acs
Expression of Pta, R_Pta: nil -> Pta
LacI degradation, R_dLacI: LacI -> nil
Acs degradation, R_dAcs: Acs -> nil
Pta degradation, R_dPta: Pta -> nil
For this model the differential equation for V_Ace was changed from:
C*(AcP*H-K_eq*OAC) with C = 100 in the supplemental material
to C*(OAc*H-K_eq*HOAc) with C = 100, as in Bulter et. al; PNAS(2004),101,2299-2304
, and a value for K_eq of 5*10^-4 after communication with the authors.
translated to SBML by:
Lukas Endler(luen at tbi.univie.ac.at), Christoph Flamm (xtof at tbi.univie.ac.at)
Biomodels Curation The model reproduces 3a of the paper for glycolytic flux Vgly = 0.5. The authors have agreed that the values on Y-axis are marked wrong and hence there is a discrepancy between model simulation results and the figure. Also, note that the values of concentration and time are in dimensionless units. The model was successfully tested on MathSBML and Jarnac.

Compartments: Intracellular (size 1) GO:0005622

Species
- Acetyl-CoA: symbol AcCoA; initial 0; CHEBI:15351; KEGG C00024
- Acetyl phosphate: symbol AcP; initial 0; CHEBI:15350; KEGG C00227
- Acetate: symbol OAc; initial 0; CHEBI:30089; KEGG C00033
- protonated acetate: symbol HOAc; initial 0; CHEBI:30089; KEGG C00033
- lac repressor: symbol LacI; initial 0; GO:0017053
- Acetyl-CoA synthase: symbol Acs; initial 0; UniProt P27550 acs
- Phosphate acetyl transferase: symbol Pta; initial 0; UniProt P0A9M8 pta
- acetate export: symbol HOAc_E; initial 0; fixed; CHEBI:30089; KEGG C00033

Reactions
1. Glycolytic flux: (nothing) => Acetyl-CoA
   rate = compartment * S0
   GO:0006096
2. Flux to TCA cycle: Acetyl-CoA => (nothing)
   rate = compartment * kTCA * AcCoA
   GO:0006099
3. Intercellular transport of Acetate: protonated acetate <=> acetate export
   rate = compartment * k3 * (HOAc - HOAc_E)
   GO:0015123
4. Phosphate acetyl transferase flux: Acetyl-CoA => Acetyl phosphate
   modifier: Phosphate acetyl transferase (raises the rate)
   rate = compartment * k1 * Pta * AcCoA / (KM1 + AcCoA)
   EC 2.3.1.8, KEGG R00230
5. Acetate kinase: Acetyl phosphate <=> Acetate
   rate = compartment * (kAck_f * AcP - kAck_r * OAc)
   EC 2.7.2.1, GO:0008776
6. Acetyl-CoA synthase flux: Acetate => Acetyl-CoA
   modifier: Acetyl-CoA synthase (raises the rate)
   rate = compartment * k2 * Acs * OAc / (KM2 + OAc)
   EC 6.2.1.1, GO:0019427, KEGG R00235
7. Acid-base equilibrium: Acetate <=> protonated acetate
   rate = compartment * C * (OAc * H - Keq * HOAc)
8. LacI synthesis: (nothing) => lac repressor
   modifier: Acetyl phosphate (raises the rate)
   rate = compartment * (alpha1 * (AcP / Kg1)^n / (1 + (AcP / Kg1)^n) + alpha0)
   GO:0006351, GO:0006412
9. Acetyl-CoA synthase synthesis: (nothing) => Acetyl-CoA synthase
   modifier: Acetyl phosphate (raises the rate)
   rate = compartment * (alpha2 * (AcP / Kg2)^n / (1 + (AcP / Kg2)^n) + alpha0)
   GO:0006351, GO:0006412
10. Phosphate acetyl transferase synthase: (nothing) => Phosphate acetyl transferase
   modifier: lac repressor (lowers the rate)
   rate = alpha3 / (1 + (LacI / Kg3)^n) + alpha0
   GO:0006351, GO:0006412
11. LacI degradation: lac repressor => (nothing)
   rate = compartment * kd * LacI
   GO:0030163
12. Acs degradation: Acetyl-CoA synthase => (nothing)
   rate = compartment * kd * Acs
   GO:0030163
13. Pta degradation: Phosphate acetyl transferase => (nothing)
   rate = compartment * kd * Pta
   GO:0030163

Parameters
S0 = 0.5; kTCA = 10; k1 = 80; KM1 = 0.06; k2 = 0.8; KM2 = 0.1; kAck_f = 1; kAck_r = 1; C = 100; H = 1e-07; Keq = 0.0005; k3 = 0.01
alpha0 = 0; alpha1 = 0.1; alpha2 = 2; alpha3 = 2; Kg1 = 10; Kg2 = 10; Kg3 = 0.001; n = 2; kd = 0.06